Enzyme: Mertk
Organism: Mus musculus
Source: iPTMnet
Note: the organism is that of the substrates

Substrates (phosphorylation sites) (1):
- Mertk (MER proto-oncogene tyrosine kinase): Y867 (UniProt); PMID 18039660
